2,7,4'-trihydroxyisoflavanone 4'-O-methyltransferase / isoflavone 4'-O-methyltransferase
KEGG ortholog K13259
Symbol: HI4OMT
EC: 2.1.1.212, 2.1.1.46

## Reactions catalysed
S-Adenosyl-L-methionine + Genistein <=> S-Adenosyl-L-homocysteine + Biochanin A (R02931)
Daidzein + S-Adenosyl-L-methionine <=> Formononetin + S-Adenosyl-L-homocysteine (R06564)
S-Adenosyl-L-methionine + 2,7,4'-Trihydroxyisoflavanone <=> S-Adenosyl-L-homocysteine + 2,7-Dihydroxy-4'-methoxyisoflavanone (R07722)

## Pathways
Isoflavonoid biosynthesis (map00943)
Metabolic pathways (map01100)
Biosynthesis of secondary metabolites (map01110)

## Modules
Pterocarpan biosynthesis, daidzein => medicarpin (M00942)

## Functional classification
Enzymes > 2. Transferases > 2.1  Transferring one-carbon groups > 2.1.1  Methyltransferases > 2.1.1.46  isoflavone 4'-O-methyltransferase
Enzymes > 2. Transferases > 2.1  Transferring one-carbon groups > 2.1.1  Methyltransferases > 2.1.1.212  2,7,4'-trihydroxyisoflavanone 4'-O-methyltransferase

## Cross-references
GO: 0030746

## References
Akashi T et al. cDNA cloning and biochemical characterization of S-adenosyl-L-methionine: 2,7,4'-trihydroxyisoflavanone 4'-O-methyltransferase, a critical enzyme of the legume isoflavonoid phytoalexin pathway. Plant Cell Physiol 44:103-12 (2003) doi:10.1093/pcp/pcg034
